# umibecestat
Type: synthetic organic

Targets:
beta-secretase 1 [BACE1] (inhibitor, inhibition; pIC50 8.0; human; PMID 34648711)
beta-secretase 2 [BACE2] (inhibitor, inhibition; pIC50 7.5; human; PMID 34648711)